Pathway figure: Metabolic pathways for 2,3-butanediol biosynthesis and pyruvate metabolism in S
Paper: Production of 2,3-butanediol in Saccharomyces cerevisiae by in silico aided metabolic engineering. Chiam Yu Ng, et al. Microb Cell Fact. 2012;11:68-68. PMC3442981, F1
Text mining of the figure suggests these Homo sapiens genes: GPD1, GPD2, BDH1

Caption: Metabolic pathways for 2,3-butanediol biosynthesis and pyruvate metabolism in S. cerevisiae. Green arrow shows the bacterial 2,3-butanediol synthesis pathway through α-acetolactate decarboxylase. Blue boxes contain the S. cerevisiae innate genes, while yellow boxes indicate the foreign genes introduced to the engineered strains.
